NBEA
Type: protein
Organism: Homo sapiens
Identifier: Q8NFP9
Protein name: Neurobeachin

Targets:
- NBEA up-regulates the activity of DLG3 by binding. PMID 23277425
- NBEA down-regulates the activity of NOTCH1 by binding. PMID 26999814